Causal activity model. Organism: Xenopus laevis.

1. activity of tshz1.L [PMID 16916510]
   is causally upstream of or within neural crest cell migration [PMID 16916510]
2. activity of tshz1.L [PMID 16916510]
   is causally upstream of or within neural crest cell development [PMID 16916510]
3. activity of tshz1.L [PMID 16916510]
   is causally upstream of or within hindbrain development [PMID 16916510]
4. activity of tshz1.L [PMID 16916510]
   is causally upstream of or within midbrain-hindbrain boundary development [PMID 16916510]

Gene products: tshz1.L

Model: XB-ART-40: Xenopus Teashirt1 regulates posterior identity in brain and cranial neural crest.